A human disease entry

Genes
- CASQ1 (calsequestrin 1)

Pathways
- Calcium signaling pathway (hsa04020)

Networks
- Calcium signaling (nt06528)

Name of this disease: Vacuolar myopathy with CASQ1 aggregates
KEGG disease H02320
Category: Musculoskeletal disease

Vacuolar myopathy with CASQ1 aggregates (VMCQA) is an autosomal dominant benign vacuolar myopathy and hyperCKemia. VMCQA is the protein aggregate myopathy with benign evolution and muscle inclusions composed of excess CASQ1. Mutations in the CASQ1 gene  have been found in patients with VMCQA.

Classification
- Human diseases in ICD-11 classification > 08 Diseases of the nervous system > Diseases of neuromuscular junction or muscle > Primary disorders of muscles > 8C72  Congenital myopathies
- Pathway-based classification of diseases > Signal transduction > nt06528  Calcium signaling

Cross-references
- ICD-11: 8C72.Y
- MeSH: D020914
- OMIM: 616231

References
- Di Blasi C et al. A CASQ1 founder mutation in three Italian families with protein aggregate myopathy and hyperCKaemia. J Med Genet 52:617-26 (2015) doi:10.1136/jmedgenet-2014-102882
- Rossi D et al. A mutation in the CASQ1 gene causes a vacuolar myopathy with accumulation of sarcoplasmic reticulum protein aggregates. Hum Mutat 35:1163-70 (2014) doi:10.1002/humu.22631
